EC 2.5.1.84: all-trans-nonaprenyl-diphosphate synthase [geranyl-diphosphate specific] (BRENDA)
Reaction: geranyl diphosphate + 7 isopentenyl diphosphate = 7 diphosphate + all-trans-nonaprenyl diphosphate
Class: Transferases > Transferring alkyl or aryl groups, other than methyl groups > Transferring alkyl or aryl groups, other than methyl groups (only sub-subclass identified to date)
Synonyms: nonaprenyl diphosphate synthase, nonaprenylpyrophosphate synthetase, OsSPS2, solanesyl diphosphate synthase, solanesyl-diphosphate synthase, SolPP synthase, SPP synthase, SPP-synthase, Sps2, ubiquinone:trans-prenyltransferase
BRENDA pathways: isoprenoid biosynthesis
KEGG pathways: Biosynthesis of secondary metabolites; Terpenoid backbone biosynthesis
MetaCyc pathways: nonaprenyl diphosphate biosynthesis I; nonaprenyl diphosphate biosynthesis II

Protein in Micrococcus luteus: studied in [Fujii 1980, Sagami 1977, Sagami 1985, Ohnuma 1993, Ohnuma 1992, Ohnuma 1991, Gotoh 1992]
Natural substrates and products in Micrococcus luteus: geranyl diphosphate + 7 isopentenyl diphosphate -> 7 diphosphate + all-trans-nonaprenyl diphosphate (the enzyme is involved in the synthesis of the side chain of menaquinone-9) [Sagami 1977]
Substrates and products in Micrococcus luteus: farnesyl diphosphate + 6 isopentenyl diphosphate -> 6 diphosphate + all-trans-nonaprenyl diphosphate (product: variable product specificity depending on Mg2+ concentration. all-trans-Nonaprenyl diphosphate is the longest product) [Fujii 1980]; geranyl diphosphate + 7 isopentenyl diphosphate -> 7 diphosphate + all-trans-nonaprenyl diphosphate (product: variable product specificity depending on Mg2+ concentration. all-trans-Nonaprenyl diphosphate is the longest product) [Fujii 1980]; all-trans-farnesyl diphosphate + 6 isopentenyl diphosphate -> 6 diphosphate + all-trans-nonaprenyl diphosphate (activity with farnesyl diphosphate is lower than with geranyl diphosphate) [Sagami 1977]; geranyl diphosphate + 7 isopentenyl diphosphate -> 7 diphosphate + all-trans-nonaprenyl diphosphate (geranyl diphosphate is the preferred substrate) [Sagami 1977]; geranylgeranyl diphosphate + 5 isopentenyl diphosphate -> 5 diphosphate + all-trans-nonaprenyl diphosphate (activity with geranylgeranyl diphosphate is lower than with geranyl diphosphate) [Sagami 1977]; no activity with geranylneryl diphosphate or dimethylallyl diphosphate [Sagami 1977, Sagami 1985]; all-trans-farnesyl diphosphate + 6 isopentenyl diphosphate -> 6 diphosphate + all-trans-nonaprenyl diphosphate [Sagami 1985, Gotoh 1992]; geranyl diphosphate + 7 isopentenyl diphosphate -> 7 diphosphate + all-trans-nonaprenyl diphosphate (product: the chain length of the synthesized polyprenyl diphosphate is dependent on the concentration of Mg2+ in the medium. At 0.1 mM Mg2+, C25, C30 and C35 compounds are produced with C25 predominating. At 0.5 mM Mg2+, C25, C30, C35 and C40 compounds are produced with C35 and C40 predominating. At 20 mM Mg2+, C40 and C45 are produced without accumulation od shorter compounds) [Sagami 1985]; geranylgeranyl diphosphate + 5 isopentenyl diphosphate -> 5 diphosphate + all-trans-nonaprenyl diphosphate [Sagami 1985]; all-trans-farnesyl diphosphate + 6 isopentenyl diphosphate -> 6 diphosphate + all-trans-nonaprenyl diphosphate (product: with MgCl2 nonaprenyl diphosphate is the longest product, with MnCl2 or CoCl2, the longest products are C50 and C55, respectively, partially purified enzyme) [Ohnuma 1993]; all-trans-farnesyl diphosphate + 6 isopentenyl diphosphate -> 6 diphosphate + all-trans-nonaprenyl diphosphate (product: the concentration of the complex between farnesyl diphosphate and Mg2+, the priming substrate for this synthase, does not affect the product distribution, provided that the concentration of isopentenyl diphosphate/Mg2+ is maintained at a certain level. The level of isopentenyl diphosphate/Mg2+ is decisive in affecting the chain length distribution of the products of the prenyltransferase reaction) [Ohnuma 1992]
Substrates and products in Micrococcus luteus: all-trans-farnesyl diphosphate + 6 isopentenyl diphosphate -> 6 diphosphate + all-trans-nonaprenyl diphosphate (product: all-trans-nonaprenyl diphosphate is the major product) [Ohnuma 1991]; all-trans-farnesyl methylenediphosphonate + isopentenyl diphosphate -> ? [Gotoh 1992]; farnesyl diphosphate + 6 isopentenyl diphosphate -> 6 diphosphate + all-trans-nonaprenyl diphosphate [Gotoh 1992]; farnesyl imidodiphosphate + isopentenyl diphosphate -> ? [Gotoh 1992]; farnesyl methylenediphosphonate + isopentenyl diphosphate -> ? [Gotoh 1992]; farnesyl phosphosulfate + isopentenyl diphosphate -> ? [Gotoh 1992]; geranyl diphosphate + isopentenyl diphosphate -> ? [Gotoh 1992]; geranyl imidodiphosphate + isopentenyl diphosphate -> ? [Gotoh 1992]; geranyl methylenediphosphonate + isopentenyl diphosphate -> ? [Gotoh 1992]; geranyl phosphosulfate + isopentenyl diphosphate -> ? [Gotoh 1992]; no activity with geranyl phosphate or dimethylallyl phosphate [Gotoh 1992]
Metals and ions in Micrococcus luteus: Mg2+ (enzyme requires Mg2+, variable product specificity depending on Mg2+ concentration) [Fujii 1980]; Mg2+ (Mg2+ is absolutely required for activity, Mn2+ is less effective. The chain length of the synthesized polyprenyl diphosphate is dependent on the concentration of Mg2+ in the medium. At 0.1 mM Mg2+, C25, C30 and C35 compounds are produced with C25 predominating. At 0.5 mM Mg2+, C25, C30, C35 and C40 compounds are produced with C35 and c40 predominating. At 20 mM Mg2+, C40 and C45 are produced without accumulation od shorter compounds) [Sagami 1985]; Mn2+ (Mg2+ is absolutely required for activity, Mn2+ is less effective) [Sagami 1985]; Co2+ (with MgCl2 nonaprenyl diphosphate is the longest product, with MnCl2 or CoCl2, the longest products are C50 and C55, respectively, partially purified enzyme) [Ohnuma 1993]; Mg2+ (with MgCl2 nonaprenyl diphosphate is the longest product, with MnCl2 or CoCl2, the longest products are C50 and C55, respectively, partially purified enzyme) [Ohnuma 1993]; Mn2+ (with MgCl2 nonaprenyl diphosphate is the longest product, with MnCl2 or CoCl2, the longest products are C50 and C55, respectively, partially purified enzyme) [Ohnuma 1993]; Mg2+ (the concentration of the complex between farnesyl diphosphate and Mg2+, the priming substrate for this synthase, does not affect the product distribution, provided that the concentration of isopentenyl diphosphate/Mg2+ is maintained at a certain level. The level of isopentenyl diphosphate/Mg2+ is decisive in affecting the chain length distribution of the products of the prenyltransferase reaction) [Ohnuma 1992]; Mg2+ (stimulates activity) [Gotoh 1992]
Activators (+) in Micrococcus luteus: bacitracin (0.03-0.06%, 2fold stimulation) [Sagami 1985]; Tween 80 (0.05-0.1%, 2fold stimulation) [Sagami 1985]; bovine serum albumin (stimulates) [Ohnuma 1991]
Inhibitors (-) in Micrococcus luteus: farnesyl methylenediphosphate (above 0.005 mM) [Gotoh 1992]; farnesyl phosphosulfate (above 0.1 mM) [Gotoh 1992]; Imidodiphosphate [Gotoh 1992]; Methylenediphosphonate [Gotoh 1992]
KM in Micrococcus luteus: 0.00025 mM for all-trans-farnesyl diphosphate (pH 7.4, 37°C) [Sagami 1985]; 0.00075 mM for geranyl diphosphate (pH 7.4, 37°C) [Sagami 1985]; 0.00075 mM for all-trans-farnesyl diphosphate (pH 7.7, 37°C, in presence of high molecular mass faction) [Ohnuma 1991]; 0.00076 mM for all-trans-farnesyl diphosphate (pH 7.7, 37°C, in absence of high molecular mass fraction) [Ohnuma 1991]; 0.017 mM for isopentenyl diphosphate (pH 7.7, 37°C, in presence of high molecular mass faction) [Ohnuma 1991]; 0.023 mM for isopentenyl diphosphate (pH 7.7, 37°C, in absence of high molecular mass fraction) [Ohnuma 1991]; 0.001 mM for all-trans-farnesyl methylenediphosphonate (pH 7.4, 37°C) [Gotoh 1992]; 0.0043 mM for geranyl diphosphate (pH 7.4, 37°C) [Gotoh 1992]; 0.0052 mM for farnesyl diphosphate (pH 7.4, 37°C) [Gotoh 1992]; 0.0054 mM for Geranyl methylenediphosphonate (pH 7.4, 37°C) [Gotoh 1992]; 0.0057 mM for Farnesyl imidodiphosphate (pH 7.4, 37°C) [Gotoh 1992]; 0.0077 mM for Geranyl imidodiphosphate (pH 7.4, 37°C) [Gotoh 1992]; 0.0133 mM for farnesyl phosphosulfate (pH 7.4, 37°C) [Gotoh 1992]; 0.0909 mM for Geranyl phosphosulfate (pH 7.4, 37°C) [Gotoh 1992]
Specific activity in Micrococcus luteus: 0.000787 µmol/min/mg [Sagami 1985]; 0.073 µmol/min/mg [Ohnuma 1991]
Subunits in Micrococcus luteus: dimer (2 * 34000, SDS-PAGE) [Ohnuma 1991]
Molecular weight in Micrococcus luteus: 78000 Da (gel filtration) [Sagami 1977, Sagami 1985]; 34000 Da (2 * 34000, SDS-PAGE) [Ohnuma 1991]; 74000-78000 Da (gel filtration) [Ohnuma 1991]
pH optimum in Micrococcus luteus: 7.4 (assay at) [Sagami 1977, Gotoh 1992]; 7-8 (in Tris-HCl buffer) [Sagami 1985]
Temperature optimum in Micrococcus luteus: 37 °C (assay at) [Sagami 1977, Sagami 1985, Gotoh 1992]
Storage in Micrococcus luteus: -20°C, stable for at least 2 weeks [Sagami 1985]
Names used in Micrococcus luteus: nonaprenyl diphosphate synthase [Sagami 1977]; solanesyl diphosphate synthase [Sagami 1977]; nonaprenylpyrophosphate synthetase [Sagami 1985]; SolPP synthase [Ohnuma 1993]; solanesyl-diphosphate synthase [Ohnuma 1991]; SPP synthase [Ohnuma 1991, Gotoh 1992]; SPP-synthase [Ohnuma 1991]

Protein in Oryza sativa: SPS2 (Q75HZ9) (SPS2 (Q75HZ9): isoform SPS2) [Ohara 2010]; SPS1 (Q653T6), SPS2 (Q75HZ9) (SPS1 (Q653T6): gene OsSPS1; SPS2 (Q75HZ9): gene OsSPS2) [Yan 2015]; SPS2 (Q75HZ9) [Kim 2017]
Natural substrates and products in Oryza sativa: farnesyl diphosphate + 6 isopentenyl diphosphate -> 6 diphosphate + nonaprenyl diphosphate (OsSP2 is involved in the supply of all-trans-nonaprenyl diphosphate for plastoquinone-9 biosynthesis) [Ohara 2010]; farnesyl diphosphate + 6 isopentenyl diphosphate -> 6 diphosphate + all-trans-nonaprenyl diphosphate [Yan 2015]; geranyl diphosphate + 7 isopentenyl diphosphate -> 7 diphosphate + all-trans-nonaprenyl diphosphate [Yan 2015, Kim 2017]
Substrates and products in Oryza sativa: (2E,6E)-farnesyl diphosphate + 6 isopentenyl diphosphate -> 6 diphosphate + all-trans-nonaprenyl diphosphate (44% of the rate with geranyl diphosphate; product: products range from C 15 to C45) [Ohara 2010]; dimethylallyl diphosphate + 8 isopentenyl diphosphate -> 8 diphosphate + nonaprenyl diphosphate (18.1% of the activity with geranyl diphosphate, OsSPS2) [Ohara 2010]; dimethylallyl diphosphate + isopentenyl diphosphate -> diphosphate + ? (18% of the rate with geranyl diphosphate) [Ohara 2010]; farnesyl diphosphate + 6 isopentenyl diphosphate -> 6 diphosphate + nonaprenyl diphosphate (44% of the activity with geranyl diphosphate, OsSPS2) [Ohara 2010]; geranyl diphosphate + 7 isopentenyl diphosphate -> 7 diphosphate + all-trans-nonaprenyl diphosphate (best substrate) [Ohara 2010]; geranyl diphosphate + 7 isopentenyl diphosphate -> 7 diphosphate + nonaprenyl diphosphate (geranyl diphosphate is the preferred substrate, OsSPS2) [Ohara 2010]; geranylgeranyl diphosphate + 5 isopentenyl diphosphate -> 5 diphosphate + all-trans-nonaprenyl diphosphate (35% of the rate with farnesyl diphosphate; product: products range from C 15 to C45) [Ohara 2010]; geranylgeranyl diphosphate + 5 isopentenyl diphosphate -> 5 diphosphate + nonaprenyl diphosphate (34.6% of the activity with geranyl diphosphate, OsSPS2) [Ohara 2010]; farnesyl diphosphate + 6 isopentenyl diphosphate -> 6 diphosphate + all-trans-nonaprenyl diphosphate (farnesyl diphosphate is the preferred acceptor substrate) [Yan 2015]; geranyl diphosphate + 7 isopentenyl diphosphate -> 7 diphosphate + all-trans-nonaprenyl diphosphate (geranyl diphosphate is the preferred acceptor substrate) [Yan 2015]
Function in Oryza sativa: physiological function (isoform SPS2 weakly complements the yeast coq1 disruptant, which does not form ubiquinone. Transformants produce ubiquinone 9 instead of the native yeast product ubiquinone 6. SPS2 is involved in providing solanesyl diphosphate for plastochinone-9 formation) [Ohara 2010]; metabolism (solanesyl diphosphate is a precursor for solanesol biosynthesis. In the solanesol biosynthetic pathway, isopentenyl diphosphate is first isomerised to form dimethylallyl diphosphate by isopentenyl diphosphate isomerase, Ipi, which then binds to isopentenyl diphosphates one by one in the head-tail mode) [Yan 2015]; metabolism (solanesyl diphosphate is a precursor for solanesol biosynthesis. In the solanesol biosynthetic pathway, isopentenyl diphosphate is first isomerised to form dimethylallyl diphosphate diphsphate by isopentenyl diphosphate isomerase, Ipi, which then binds to isopentenyl diphosphates one by one in the head-tail mode) [Yan 2015]; metabolism (the enzyme interacts with the plastid lipid binding protein fibrillin5 for synthesis of the solanesyl diphosphate tail in plastoquinone-9) [Kim 2017]
Localisation in Oryza sativa: plastid [Ohara 2010, Kim 2017]; plastid (isoform SPS2 shows a putative transit peptide of 57 amino acids for plastidal localization at the N-terminus) [Ohara 2010]; chloroplast (plastidic isozyme OsSPS2) [Yan 2015]; mitochondrion (mitchondrial isozyme OsSPS1) [Yan 2015]; chloroplast [Kim 2017]
Source tissue in Oryza sativa: leaf (high expression) [Ohara 2010]; leaf (high expression level) [Ohara 2010]; root (high expression) [Ohara 2010]; root (high expression level) [Ohara 2010]; stem (low expression) [Ohara 2010]
Post-translational modification in Oryza sativa: proteolytic modification (isoform SPS2 shows a putative transit peptide of 57 amino acids for plastidal localization at the N-terminus) [Ohara 2010]
Cloning in Oryza sativa: expression in yeast [Ohara 2010]
Names used in Oryza sativa: OsSPS2 [Ohara 2010, Yan 2015]; Sps2 [Ohara 2010]; OsSPS1 [Yan 2015]; solanesyl diphosphate synthase [Yan 2015, Kim 2017]; SPP synthase [Yan 2015]; SPS [Yan 2015]; Sps2 (isoform) [Kim 2017]

Protein in Rattus norvegicus: studied in [Teclebrhan 1993]
Substrates and products in Rattus norvegicus: all-trans-farnesyl diphosphate + 6 isopentenyl diphosphate -> 6 diphosphate + all-trans-nonaprenyl diphosphate (about 10% of the activity with geranyl diphosphate) [Teclebrhan 1993]; geranyl diphosphate + 7 isopentenyl diphosphate -> 7 diphosphate + all-trans-nonaprenyl diphosphate [Teclebrhan 1993]; geranylgeranyl diphosphate + 5 isopentenyl diphosphate -> 5 diphosphate + all-trans-nonaprenyl diphosphate (about 25% of the activity with geranyl diphosphate) [Teclebrhan 1993]
Metals and ions in Rattus norvegicus: Mg2+ (no activity in absence of divalent metal ion, activation with 2 mM Mg2+ is 50% of that obtained with Mn2+) [Teclebrhan 1993]; Mn2+ (no activity in absence of divalent metal ion, 0.1 mM Mn2+ is required for optimal activity) [Teclebrhan 1993]
Activators (+) in Rattus norvegicus: Digitonin [Teclebrhan 1993]; Digitonin (0.005%, 29fold activation) [Teclebrhan 1993]; taurodeoxycholate (0.005%, 1.3fold activation) [Teclebrhan 1993]; Tween-80 (0.005%, 1.4fold activation) [Teclebrhan 1993]
Inhibitors (-) in Rattus norvegicus: 1-O-octyl-beta-D-glucopyranoside (0.1%, 44% inhibition) [Teclebrhan 1993]; Ca2+ (1 mM (in absence of Mn2+ or Mg2+), complete inhibition) [Teclebrhan 1993]; deoxycholate (0.01%, 70% inhibition) [Teclebrhan 1993]; SDS (0.005%, 78% inhibition) [Teclebrhan 1993]; Triton X-100 (0.05%, 53% inhibition) [Teclebrhan 1993]; Zn2+ (1 mM (in absence of Mn2+ or Mg2+), complete inhibition) [Teclebrhan 1993]
Localisation in Rattus norvegicus: microsome [Teclebrhan 1993]
Source tissue in Rattus norvegicus: liver [Teclebrhan 1993]
pH optimum in Rattus norvegicus: 8 [Teclebrhan 1993]
pH range in Rattus norvegicus: 7-9.5 (pH 7.0: about 60% of maximal activity, pH 9.5: about 60% of maximal activity) [Teclebrhan 1993]
Names used in Rattus norvegicus: ubiquinone:trans-prenyltransferase [Teclebrhan 1993]

References:
[Fujii 1980] Fujii, H.; Sagami, H.; Koyama, T.; Ogura, K.; Seto, S. Variable product specificity of solanesyl pyrophosphate synthetase (1980), Biochem. Biophys. Res. Commun., 96, 1648-1653.
[Sagami 1977] Sagami, H.; Ogura, K.; Seto, S. Solanesyl pyrophosphate synthetase from Micrococcus lysodeikticus (1977), Biochemistry, 16, 4616-4622.
[Sagami 1985] Sagami, H.; Ogura, K. Nonaprenylpyrophosphate synthetase from Micrococcus luteus (1985), Methods Enzymol., 110, 206-209.
[Ohnuma 1993] Ohnuma, S.i.; Koyama, T.; Ogura, K. Alteration of the product specificities of prenyltransferases by metal ions (1993), Biochem. Biophys. Res. Commun., 192, 407-412.
[Ohnuma 1992] Ohnuma, S.i.; Koyama, T.; Ogura, K. Chain length distribution of the products formed in solanesyl diphosphate synthase reaction (1992), J. Biochem., 112, 743-749.
[Ohnuma 1991] Ohnuma, S.i.; Koyama, T.; Ogura, K. Purification of solanesyl-diphosphate synthase from Micrococcus luteus. A new class of prenyltransferase (1991), J. Biol. Chem., 266, 23706-23713.
[Gotoh 1992] Gotoh, T.; Koyama, T.; Ogura, K. Farnesyl diphosphate synthase and solanesyl diphosphate synthase reactions of diphosphate-modified allylic analogs: the significance of the diphosphate linkage involved in the allylic substrates for prenyltransferase (1992), J. Biochem., 112, 20-27.
[Teclebrhan 1993] Teclebrhan, H.; Olsson, J.; Swiezewska, E.; Dallner, G. Biosynthesis of the side chain of ubiquinone:trans-prenyltransferase in rat liver microsomes (1993), J. Biol. Chem., 268, 23081-23086.
[Ohara 2010] Ohara, K.; Sasaki, K.; Yazaki, K. Two solanesyl diphosphate synthases with different subcellular localizations and their respective physiological roles in Oryza sativa (2010), J. Exp. Bot., 61, 2683-2692.
[Yan 2015] Yan, N.; Liu, Y.; Gong, D.; Du, Y.; Zhang, H.; Zhang, Z. Solanesol: a review of its resources, derivatives, bioactivities, medicinal applications, and biosynthesis (2015), Phytochem. Rev., 14, 403-417.
[Kim 2017] Kim, E.H.; Lee, D.W.; Lee, K.R.; Jung, S.J.; Jeon, J.S.; Kim, H.U. Conserved function of fibrillin5 in the plastoquinone-9 biosynthetic pathway in Arabidopsis and rice (2017), Front. Plant Sci., 8, 1197 .